Reaction: CYP51 + 31-Norlanosterol <-> Enzyme-ligand complex (SABIO-RK)

Candida albicans: sterol 14alpha-demethylase (EC 1.14.14.154), ERG11 (P10613). Source: Structural analyses of Candida albicans sterol 14α-demethylase complexed with azole drugs address the molecular basis of azole-mediated inhibition of fungal sterol biosynthesis (PMID 28258218).
  - 31-Norlanosterol + CYP51 => Enzyme-ligand complex